RHEA:35175: novobiocin(in) = novobiocin(out)

Left side:
- novobiocin [novobiocin(1−)] (inside): CHEBI:71339; formula C31H35N2O11, charge -1; SMILES CO[C@@H]1[C@@H](OC(N)=O)[C@@H](O)[C@H](Oc2ccc3c([O-])c(NC(=O)c4ccc(O)c(CC=C(C)C)c4)c(=O)oc3c2C)OC1(C)C
Right side:
- novobiocin [novobiocin(1−)] (outside): CHEBI:71339; formula C31H35N2O11, charge -1; SMILES CO[C@@H]1[C@@H](OC(N)=O)[C@@H](O)[C@H](Oc2ccc3c([O-])c(NC(=O)c4ccc(O)c(CC=C(C)C)c4)c(=O)oc3c2C)OC1(C)C
Reaction SMILES (left to right): CO[C@@H]1[C@@H](OC(N)=O)[C@@H](O)[C@H](OC2=C(C)C3=C(C=C2)C([O-])=C(NC(=O)C2=CC=C(O)C(CC=C(C)C)=C2)C(=O)O3)OC1(C)C>>CO[C@@H]1[C@@H](OC(N)=O)[C@@H](O)[C@H](OC2=C(C)C3=C(C=C2)C([O-])=C(NC(=O)C2=CC=C(O)C(CC=C(C)C)=C2)C(=O)O3)OC1(C)C
Status: approved, transport across a membrane, chemically balanced.
